CPD-19482 (cpd36808) in ModelSEED biochemistry

formula C6H8O5RS, charge -2; SMILES CS*CC(O)(CC(=O)[O-])C(=O)[O-]

Synonyms: a 2-[(omega-methylsulfanyl)alkyl]malate; a 2-[(omega-methylthio)alkyl]malate

MetaCyc CPD-19482

Formed in:
- H2O + Acetyl-CoA + CPD-19485 <=> CoA + H+ + CPD-19482 (rxn41285)
Consumed in:
- CPD-19482 <=> CPD-19483 (rxn43091, EC 4.2.1.170)
- H+ + CPD-19482 <=> H2O + CPD-19484 (rxn47757)